ALDH1A1 (aldehyde dehydrogenase 1 family member A1)
Homo sapiens, PhosphoSitePlus regulatory sites

Protein type: Apoptosis; Cofactor and Vitamin Metabolism - retinol; EC 1.2.1.36; GAP; GAP, Ras; Oxidoreductase
UniProt: P00352

Modified sites with a known effect (3):
- T267 phosphorylation: KSNLKRVtLELGGKS | domain Aldedh | function: protein stabilization; ubiquitination; intracellular localization; protein conformation; enzymatic activity, induced | process: carcinogenesis, induced; cell motility, induced; cell growth, induced; transcription, induced | protein binding: ALDH1A1 (disrupted) | note: inhibits ubiquitination, induces drug resistance, T267 site ALDHA1A1 increases enzymatic activity, oligomers dissociate to the monomeric form | PMID 28193222
- T442 phosphorylation: KDIDKAItISSALQA | domain Aldedh | function: protein stabilization; ubiquitination; intracellular localization; protein conformation; enzymatic activity, induced | process: carcinogenesis, induced; cell motility, induced; cell growth, induced; transcription, induced | protein binding: ALDH1A1 (disrupted) | note: inhibits ubiquitination, induces drug resistance, T267 site ALDHA1A1 increases enzymatic activity, oligomers dissociate to the monomeric form | PMID 28193222
- T493 phosphorylation: YTEVKTVtVKISQKN | function: protein stabilization; ubiquitination; intracellular localization; protein conformation; enzymatic activity, induced | process: carcinogenesis, induced; cell motility, induced; cell growth, induced; transcription, induced | protein binding: ALDH1A1 (disrupted) | note: inhibits ubiquitination, induces drug resistance, T267 site ALDHA1A1 increases enzymatic activity, oligomers dissociate to the monomeric form | PMID 28193222
